tagatose
Homo sapiens, Comparative Toxicogenomics Database, MeSH C030192

Tagatose results in increased secretion of protein:
- CCL2 (PMID 19158351)
